Schema of neoadjuvant clinical trial with PI3K pathway inhibitor
Clinical Development of Phosphatidylinositol-3 Kinase Pathway Inhibitors. Carlos L. Arteaga. Curr Top Microbiol Immunol. ;347:189-208. PMC3221735, Fig. 2

Schema of neoadjuvant clinical trial with PI3K pathway inhibitor. Patients with breast cancers requiring neoadjuvant therapy prior to breast conserving surgery are randomized to the “standard” therapy ± the PI3K pathway inhbitor. Formalin-fixed and flash-frozen core biopsies are obtained after 2 weeks of therapy in order to document effects on tumor cell proliferation and/or apoptosis as well as pathway inactivation (i.e., downregulation of P-Akt, P-S6, P-PRAS40, etc., by IHC). Incorporation of noninvasive FDG-PET at 2 weeks could identify early metabolic changes (or lack thereof). Clinical response can be evaluated after approximately 4 months of therapy by measuring the tumor with calipers, ultrasound, and/or mammography. Absence of tumor in the surgical specimen would be scored as a path CR. Rate of breast conserving surgery is another endpoint that can be compared between both arms. No difference in terms of clinical and/or pathological response in favor of the “standard” therapy plus PI3K inhibitor arm would indicate the clinical development of the combination is not a priority
